ACY1 (Homo sapiens): relations recorded in Comparative Toxicogenomics Database
Gene-to-gene relations here were derived automatically, often by joining two papers through a shared chemical. They need not mean that one gene acts on the other.

ACY1 has its expression controlled by ESR2 [PMID 20884965]; TP53 [PMID 15016801].
ACY1 has its state changed by ATOX1 [PMID 15359738, 32278528]; ATP7A [PMID 11350187, 14985339, 15359738, 15467011, 15923132, 21336677 and 5 more]; ATP7B [PMID 15359738, 16549536, 24368744, 24522273, 32278528]; CLDN3 [PMID 15359738, 23053666]; CLDN4 [PMID 15359738, 23053666]; MTHFR [PMID 15359738, 24583748]; SCO1 [PMID 15359738, 21563821]; SCO2 [PMID 15359738, 21563821, 23345593]; SELENBP1 [PMID 15359738, 23720494]; SLC31A1 [PMID 15359738, 25594011, 32278528]; SLC31A2 [PMID 15359738, 24522273]; SMIM1 [PMID 15359738, 23720494].
ACY1 is affected by 2,3,7,8-tetrachlorodibenzodioxine [PMID 11489354, 12377990, 21215274, 23994337, 32109520]; 4,4'-sulfonyldiphenol [PMID 34186270]; 5-fluorouracil; Arsenic Trioxide [PMID 19364129]; Bisphenol B [PMID 34186270]; Copper; Rosiglitazone [PMID 25572481]; Selenium [PMID 19244175]; aflatoxin B1 [PMID 20106945]; bisphenol A [PMID 21786754, 30903817, 32145629, 37567409]; bisphenol F [PMID 34186270]; cadmium atom [PMID 35301059]; cisplatin [PMID 27392435]; cobalt dichloride [PMID 19376846]; cyclosporin A [PMID 20106945, 21163907, 25562108]; genistein [PMID 20884965]; hydrogen peroxide [PMID 34581912]; isotretinoin [PMID 20436886]; ivermectin [PMID 32959892]; perfluorooctanoic acid [PMID 22609092]; phenobarbital [PMID 19159669, 35881160]; quercetin [PMID 21632981]; quinolin-8-ol [PMID 21632981]; tunicamycin [PMID 29453283]; urethane [PMID 28818685].
ACY1 is affected by valproic acid [PMID 24935251, 25979313].